aflatoxin Q1
Meleagris gallopavo, Comparative Toxicogenomics Database, MeSH C033759

Interactions in context:
- CYP3A37 protein results in increased chemical synthesis of aflatoxin Q1 (PMID 21616088)
- [CYP3A37 protein results in increased metabolism of Aflatoxin B1] which results in increased chemical synthesis of aflatoxin Q1 (PMID 20707407)
- Ethinyl Estradiol inhibits the reaction [[CYP3A37 protein results in increased metabolism of Aflatoxin B1] which results in increased chemical synthesis of aflatoxin Q1] (PMID 20707407)
